Candidate Homo sapiens genes, from OCR of the figure and alias matching: TREH, APCS, SH2D1A, PTS, ATP8A2, CRP, CSRP1, PPIAP10

Caption: Trehalose futile cycling facilitates metabolic fine-tuning during stationary phase. (A) During stationary phase in E. coli, RpoS-induced expression of the biosynthetic genes otsA and otsB leads to the synthesis and accumulation of intracellular trehalose, which is then transported into the periplasm via stretch-activated porins (SAPs). Once in the periplasm, trehalose is hydrolyzed by TreA back into glucose. Flux of this liberated glucose through the PTS sugar transporter EIIC leads to the dephosphorylation of EIIA and EIIB, the phosphorylation state of which is key for modulating adenylate cyclase (AC) activity. Phosphorylated glucose can be converted back into trehalose or enter other metabolic pathways. (B) Deletion mutation of the periplasmic trehalase treA results in the accumulation of trehalose in the periplasm and reduced glucose flux through the PTS, leading to the phosphorylated EIIA-mediated activation of AC, which converts ATP into cAMP. Higher cAMP levels generate increased activation of the cAMP receptor protein (CRP), upregulating the expression of high- and moderate-affinity transporters for carbon substrates, as well as enzymes for alternative carbon metabolism (34)
Paper: Controlled burn: interconnections between energy-spilling pathways and metabolic signaling in bacteria. Nicolaus Jakowec, et al. J Bacteriol. 2025 May;207(5). PMC12096831, F4
Pathway figure: Trehalose futile cycling facilitates metabolic fine-tuning during stationary phase
